Alox15, arachidonate 15-lipoxygenase (Mus musculus)

Lipid-related gene in the LIPID MAPS Proteome Database (LMP000437). Gene ID 11687. UniProt P39654.

Synonyms: 12-LO; 12/15-LO; 15-LOX; Alox12l; L-12LO
Map Location: 11 B3 11 42.99 cM
Cofactor: Note=Iron. ;
Similarity: Belongs to the lipoxygenase family.
Similarity: Contains lipoxygenase domain.
Similarity: Contains PLAT domain.
GO function: arachidonate 12-lipoxygenase activity (IEA); arachidonate 15-lipoxygenase activity (IEA); hepoxilin A3 synthase activity (IEA); hepoxilin-epoxide hydrolase activity (IEA); iron ion binding (IEA); phosphatidylinositol-4,5-bisphosphate binding (IEA)
GO process: arachidonic acid metabolic process (IEA); bone mineralization (IMP); cellular response to calcium ion (IEA); cellular response to interleukin-13 (IEA); hepoxilin biosynthetic process (IEA); lipoxygenase pathway (IEA); ossification (IMP); positive regulation of cell-substrate adhesion (IEA); positive regulation of ERK1 and ERK2 cascade (IEA); positive regulation of heterotypic cell-cell adhesion (IEA)
GO component: cytoplasm (IDA); cytosol (IEA); extrinsic component of cytoplasmic side of plasma membrane (IEA); lipid particle (IEA)
Domains: Lipase/lipooxygenase, PLAT/LH2; Lipoxygenase; Lipoxygenase, C-terminal; Lipoxygenase, conserved site; Lipoxygenase, iron binding site; Lipoxygenase, mammalian; PLAT/LH2 domain